Pathway figure: Signalling pathways and mechanisms regulated by vagal activation
Paper: Novel strategies and underlying protective mechanisms of modulation of vagal activity in cardiovascular diseases. Xi He, et al. Br J Pharmacol. 2015 Dec;172(23):5489-5500. PMC4667861, Figure 1
Text mining of the figure suggests these Homo sapiens genes: SOD2, STAT3, TFAM

Caption: Schematic representation of signalling pathways and mechanisms regulated by vagal activation. The mechanisms contributing to the beneficial effect of improved vagal activity are multifactorial, including (1) its anti‐inflammatory effects by activating JAK2/STAT pathway and inhibiting NF‐κB activation which is dependent upon α7nACh receptor; (2) mitochondrial improvement (increasing mitochondrial biogenesis and function, mitochondrial KATP activation and inhibiting mitochondrial permeability transition pore (mPTP) opening); (3) redox state regulation (suppressing ROS generation and promoting ROS elimination); (4) increase in NO through PI3K/Akt/eNOS pathway; (5) down‐regulation of calcium overload. SOD2, Mn superoxide dismutase.
